SynGO synapse annotation of Ptprf
GO-CAM causal activity model. Organism: Rattus norvegicus.
Rationale: Fig.2: "Overexpression of LAR interfering constructs reduces the number of excitatory synapses" Fig.3: "LAR interfering constructs decrease the density of dendritic spines" Fig.4: "RNAi knockdown of LAR-RPTP reduces the density of synapses and spines" Fig.5: "Effects of dominant-negative LAR constructs on synaptic function". Experimental description: Dissociated neurons are from rat species: "We report that LAR-RPTP is concentrated in mature synapses in cultured rat hippocampal neurons..." Overexpressed protein is of human species: "Anti-LAR mAbs against the extracellular region of LAR were generated by immunizing mice and screening hybridomas with transfected murine cell lines that expressed either the human LAR protein..." (traced back to PMID:1547787) 15/01/2018 Pim - Annotation to rat species was made based on RNAi data on rat neurons.

Annotated activities:
1. activity of Ptprf [RNAi, cell-based assay, confocal microscopy, over expression analysis, patch-clamp recording: PMID 15750591]
   part of: regulation of postsynapse organization (occurs in hippocampal formation) [PMID 15750591]

Gene products: Ptprf